Type: synthetic organic

Targets:
CB1 receptor [CNR1] (allosteric modulator, negative; pEC50 7.7; human; PMID 26529344)
CB1 receptor [CNR1] (allosteric modulator, negative; pEC50 6.4; human; PMID 27046127)

Ligand: GAT100